An enzyme

Name of this enzyme: Transferred to 2.8.3.25
EC 3.1.2.26
Class: Hydrolases > Acting on ester bonds > Thioester hydrolases

Comment
* Transferred entry: bile-acid-CoA hydrolase. Now EC 2.8.3.25, bile acid CoA transferase

History
* EC 3.1.2.26 created 2005, deleted 2016
